MNXR146885: Carbon-monoxide:oxygen oxidoreductase

Reaction: CO2 + H(+) + H2O2 = carbon monoxide(1+) + O2 + H2O
Mass and charge balanced.
Compounds:
- CO2 (MNXM13; chebi:16526), CO2, charge 0, SMILES O=C=O
- H(+) (MNXM1; mnx:PROTON), H, charge 1, SMILES [H+]
- H2O2 (MNXM732620; chebi:16240), H2O2, charge 0, SMILES [H]OO[H]
- carbon monoxide(1+) (MNXM726638; chebi:58072), CHO, charge 1, SMILES [H]C#[O+]
- O2 (MNXM735438; chebi:15379), O2, charge 0, SMILES O=O
- H2O (WATER; mnx:WATER), H2O, charge 0, SMILES [H]O[H]
EC numbers: 1.2.2.4 (Deleted entry)

The same reaction in each source database:
- ModelSEED rxn00207 (Carbon-monoxide:oxygen oxidoreductase; R00276): CO2 + H2O2 + H+ = H2O + O2 + CO
